# sulfite reductase complex (NADPH)
Organism: Saccharomyces cerevisiae S288C
Source: CYC2008 curated catalogue

Subunits:
- ECM17
- MET10

Method: Co-purification
References: PMID 7788524